(2R,3S,4S)-leucoanthocyanidin:NADP+ 4-oxidoreductase
KEGG reaction R11500

[Equation]
(2R,3S,4S)-Leucoanthocyanidin + NADP+ <=> (2R,3R)-Dihydroflavonol + NADPH + H+

[Compounds]
- NADPH (C00005, C21H30N7O17P3)
- NADP+ (C00006, C21H29N7O17P3)
- H+ (C00080, H)
- (2R,3R)-Dihydroflavonol (C21417, C15H12O3)
- (2R,3S,4S)-Leucoanthocyanidin (C21418, C15H14O3)

[Substrate-product pairs]
- (2R,3R)-Dihydroflavonol / (2R,3S,4S)-Leucoanthocyanidin (RC00235)

[Enzymes]
- dihydroflavonol 4-reductase (EC 1.1.1.219)

[Cross-references]
- RHEA: 54447
